citreohybridonol biosynthetic gene cluster from Aspergillus stellatus (MIBiG BGC0001547)

Organism: Aspergillus stellatus (NCBI taxon 1549217)
Biosynthetic class: terpene
Locus: LC102187.1
Annotation: completeness unknown, quality questionable.

Compounds
- citreohybridonol: C28H36O8, 500.2410 Da; SMILES CC1=C[C@H]2[C@](C[C@H]3C4[C@]2(CC[C@@H](C4(C)C)OC(=O)C)C(=O)O3)([C@]5([C@@]1(C(=C(C5=O)C)O)C)C(=O)OC)C; database ids pubchem:101252260

Genes, in cluster order
- adrJ_ (BAW27596.1; 494 aa, - strand): putative acetyltransferase. predicted role: biosynthetic, additional; domains Transferase
- adrK_ (BAW27597.1; 278 aa, - strand): putative methyltransferase
- ctr-P450 (BAW27598.1; 518 aa, + strand): citreohybridonol synthase. predicted role: biosynthetic, additional; domains p450
- adrE_ (BAW27599.1; 291 aa, - strand): putative ketoreductase. predicted role: biosynthetic, additional
- adrF_ (BAW27600.1; 258 aa, + strand): putative short-chain dehydrogenase. predicted role: biosynthetic, additional
- adrA_ (BAW27601.1; 502 aa, + strand): putative cytochrome P450 monooxygenase. predicted role: biosynthetic, additional; domains p450
- PO (BAW27602.1; 465 aa, - strand): putative peroxidase
- GO (BAW27603.1; 658 aa, - strand): putative galactose oxidase
- adrI_ (BAW27604.1; 243 aa, + strand): putative terpene cyclase
- adrH_ (BAW27605.1; 473 aa, + strand): putative flavin-dependent monooxygenase. predicted role: other
- adrG_ (BAW27606.1; 310 aa, + strand): putative prenyltransferase. predicted role: biosynthetic, additional; domains ubiA

References: PMID 26731665